Pathway figure: Schematic signaling pathway of the effect of downregulation of BTK expression on TPA-induced MMP-9 expression in MCF-7 cells
Paper: Bruton's agammaglobulinemia tyrosine kinase (Btk) regulates TPA-induced breast cancer cell invasion via PLCγ2/PKCβ/NF-κB/AP-1-dependent matrix metalloproteinase-9 activation. Jeong-Mi Kim, et al. Oncol Rep. 2021 May;45(5):56. PMC7962096, F7

Caption: Schematic signaling pathway of the effect of downregulation of BTK expression on TPA-induced MMP-9 expression in MCF-7 cells. Inhibition of BTK expression attenuates TPA-induced MMP-9 expression and metastasis by blocking NF-κB and AP-1 activation via the PLCγ2/PKC/MAPK and IKK signaling pathways. →, activated; ⊥ means inhibited.
